Candidate Homo sapiens genes, from OCR of the figure and alias matching: CGAS, IRF6, STING1, CHUK, IKBKB, IKBKG, IKBKE, TBK1, NFKB1, NFKBIA, IRF3, TNF

Caption: A diagrammatic representation of the cGAS-STING signaling axis involved in ALD. Alcohol and its metabolic byproducts promote the release of DAMPs, such as mitochondrial DNA, and PAMPs, such as LPS (known inducer of mitochondrial DNA release). These molecules are recognized by cyclic GMP-AMP synthase (cGAS) in the cytosol. Upon activation, cGAS stimulates the adaptor protein STING, which subsequently activates TBK1 and IRF3. This signaling cascade culminates in the induction of type I IFNs and pro-inflammatory cytokines, both of which contribute to liver inflammation and injury. Notably, certain phytochemicals have been shown to inhibit this pathway, thereby attenuating inflammation and hepatic damage
Paper: Phytochemicals Targeting Inflammatory Pathways in Alcohol-Induced Liver Disease: A Mechanistic Review. Swati Tirunal Achary, et al. Pharmaceuticals (Basel). 2025 May;18(5). PMC12115344, F3
Pathway figure: Diagrammatic representation of the cGAS-STING signaling axis involved in ALD
